Curated chemical-gene interactions, Comparative Toxicogenomics Database
Organism: Ovis aries

The compound results in decreased expression of mRNA:
- CAT, NFE2L2, SOD2 (PMID 24039949)

The compound results in decreased expression of protein:
- CAT, SOD2 (PMID 24039949)

The compound results in increased activity of protein:
- CASP3 (PMID 9755104)

The compound results in increased expression of mRNA:
- SOD2 (PMID 9755104)

Interactions in context:
- [S-Nitroso-N-Acetylpenicillamine results in increased abundance of Nitric Oxide] inhibits the reaction [the compound results in increased activity of CASP3 protein] (PMID 9755104)
- the compound results in decreased expression of and affects the localization of NFE2L2 protein (PMID 24039949)

Effects on cell and tissue processes:
- the compound results in increased apoptotic DNA fragmentation, in Pulmonary Artery, Endothelial Cells, Cells, Cultured (PMID 9755104)
- the compound results in increased apoptotic process, in Arteries, Endothelial Cells, Cells, Cultured (PMID 9288130)
- the compound results in increased apoptotic process, in Pulmonary Artery, Endothelial Cells, Cells, Cultured (PMID 9755104)
- [S-Nitroso-N-Acetylpenicillamine results in increased abundance of Nitric Oxide] inhibits the reaction [the compound results in increased apoptotic process], in Pulmonary Artery, Endothelial Cells, Cells, Cultured (PMID 9755104)

Compound: Lipopolysaccharides (MeSH D008070)
